Organisms with evidence: Sulfurisphaera tokodaii str. 7, Methanothermobacter thermautotrophicus str. Delta H, Thermotoga maritima, Trichomonas vaginalis, Clostridium acetobutylicum, Hydrogenobacter thermophilus, Pyrococcus furiosus, Methanococcus maripaludis, Chlamydomonas reinhardtii, Pseudomonas simiae, Homo sapiens, Enterococcus faecalis, Clostridium kluyveri, Cupriavidus necator, Metallosphaera sedula, Escherichia coli str. K-12 substr. MG1655, Cereibacter sphaeroides, Clostridium acetobutylicum ATCC 824, Methylibium petroleiphilum PM1, Saccharomyces cerevisiae, Arabidopsis thaliana, Methanothermococcus thermolithotrophicus, Clostridium beijerinckii
Source: MetaCyc
The source copy stores no step order; order and directions below are inferred from shared metabolites.

Steps:
1. pyruvate + coenzyme A + 2 oxidized ferredoxin [iron-sulfur] cluster <=> acetyl-CoA + CO2 + 2 reduced ferredoxin [iron-sulfur] cluster + H+ (EC 1.2.7.1)
   enzyme: pyruvate:ferredoxin oxidoreductase [Sulfolobus tokodaii], encoded by ST2300 (P72578); cofactors: a [4Fe-4S] iron-sulfur cluster, thiamine diphosphate, Mg2+
   enzyme: pyruvate synthase [Methanothermobacter thermautotrophicus], encoded by porA (MTH_1739) + porB (MTH_1738) + porC (MTH_1740) + porD (MTH_1740.1); cofactors: a [4Fe-4S] iron-sulfur cluster
   enzyme: pyruvate:ferredoxin oxidoreductase, gene not recorded; cofactors: thiamine diphosphate
   enzyme: pyruvate synthase, gene not recorded
   enzyme: pyruvate:ferredoxin oxidoreductase, gene not recorded (protein α subunit + β subunit); cofactors: a [4Fe-4S] iron-sulfur cluster, thiamine diphosphate; inhibited by coenzyme A (competitive)
   enzyme: pyruvate-ferredoxin oxidoreductase, gene not recorded
   enzyme: pyruvate:ferredoxin oxidoreductase [Thermotoga maritima], encoded by porA (TM_0017) + porB (TM_0018) + porC (TM_0015) + porD (TM_0016); cofactors: a [2Fe-2S] iron-sulfur cluster, a [4Fe-4S] iron-sulfur cluster, thiamine diphosphate; inhibited by nitrite
   enzyme: pyruvate:ferredoxin oxidoreductase [Trichomonas vaginalis], encoded by pfoA (Q27088); cofactors: a [4Fe-4S] iron-sulfur cluster, thiamine diphosphate; inhibited by acetyl-CoA (competitive)
   enzyme: pyruvate synthase [Clostridium acetobutylicum], encoded by pfoA (Q97GY6); cofactors: thiamine diphosphate; inhibited by coenzyme A
   enzyme: pyruvate-ferredoxin oxidoreductase, gene not recorded (protein pyruvate-ferredoxin oxidoreductase subunit); cofactors: thiamine, an iron-sulfur cluster
   enzyme: pyruvate:ferredoxin oxidoreductase [Hydrogenobacter thermophilus], encoded by porA (Q9LBF9) + porB (Q9LBF8) + porG (Q9LBF7) + porD (Q9LBG0)
   enzyme: pyruvate ferredoxin oxidoreductase, gene not recorded (protein pyruvate ferredoxin oxidoreductase α subunit + pyruvate ferredoxin oxidoreductase β subunit + pyruvate ferredoxin oxidoreductase δ subunit + pyruvate ferredoxin oxidoreductase γ subunit)
   enzyme: pyruvate:ferredoxin oxidoreductase, gene not recorded
   enzyme: pyruvate synthase [Pyrococcus furiosus], encoded by porG, porD, porB, porA
   enzyme: pyruvate synthase [Hydrogenobacter thermophilus], encoded by porE
   enzyme: pyruvate synthase [Methanococcus maripaludis], encoded by porD, porC, porB, porA
   enzyme: pyruvate synthase [Chlamydomonas reinhardtii], encoded by PFR1
2. 2 acetyl-CoA <=> acetoacetyl-CoA + coenzyme A (EC 2.3.1.16, 2.3.1.9)
   enzyme: acetyl-CoA C-acetyltransferase [Pseudomonas simiae], encoded by PS417_10515 (A0A1N7U0F8)
   enzyme: acetyl-CoA acetyltransferase [Homo sapiens], encoded by ACAT1 (P24752); activated by Na+ (allosteric), K+ (allosteric)
   enzyme: acetyl-CoA C-acetyltransferase [Enterococcus faecalis], encoded by mvaE (Q9FD70); inhibited by coenzyme A (competitive)
   enzyme: acetyl-CoA acetyltransferase [Clostridium kluyveri], encoded by thlA1 (A5N3I5); cofactors: L-selenomethionine
   enzyme: acetyl-CoA C-acetyltransferase, gene not recorded (protein acetyl-CoA C-acetyltransferase monomer)
   enzyme: acetyl-CoA acetyltransferase [Cupriavidus necator], encoded by phbA (H16_A1438)
   enzyme: acetyl-CoA C-acetyltransferase [Cupriavidus necator], encoded by bktB (H16_A1445)
   enzyme: acetoacetyl-CoA β-ketothiolase [Metallosphaera sedula], encoded by Msed_0656 (A4YEH9)
   enzyme: acetoacetyl-CoA thiolase, gene not recorded
   enzyme: acetyl-CoA acetyltransferase [Escherichia coli], encoded by atoB (b2224); inhibited by acetoacetyl-CoA; located in cytosol
   enzyme: acetyl-CoA acetyltransferase [Cereibacter sphaeroides], encoded by phaA (Q3IZW1)
   enzyme: acetyl-CoA acetyltransferase [Homo sapiens], encoded by ACAT2 (Q9BWD1)
   enzyme: acetyl-CoA acetyltransferase [Clostridium acetobutylicum], encoded by thl (CA_C2873); inhibited by iodoacetamide, 5,5'-dithio-bis-2-nitrobenzoate, coenzyme A (competitive), ATP, butanoyl-CoA; located in cytosol
   enzyme: acetyl-CoA C-acetyltransferase [Methylibium petroleiphilum PM1], encoded by Mpe_A3367 (A2SL81)
   enzyme: acetyl-CoA acetyltransferase [Saccharomyces cerevisiae], encoded by ERG10 (YPL028W); located in cytoplasm
   enzyme: acetyl-CoA acetyltransferase [Arabidopsis thaliana], encoded by AACT2, AACT1
   enzyme: acetyl-CoA acetyltransferase [Methanothermococcus thermolithotrophicus], encoded by mvaE (A0A384E138)
3. H2O + acetoacetyl-CoA => H+ + acetoacetate + coenzyme A (EC 3.1.2.11)
   enzyme: acetoacetyl-CoA transferase [Clostridium acetobutylicum], encoded by ctfA (CA_P0163) + ctfB (CA_P0164)
4. acetoacetate + H+ => acetone + CO2 (EC 4.1.1.4)
   enzyme: acetoacetate decarboxylase, gene not recorded
   enzyme: acetoacetate decarboxylase [Clostridium acetobutylicum], encoded by adc (CA_P0165); inhibited by dodecyl sulfate, 2-oxopropane sulfonate (competitive), hydrogen cyanide, borohydride, acetonylphosphonate (competitive), p-chloromercuriphenylsulfonate, benzoylacetone, acetylacetone, acetylpyruvate (competitive), 5-nitrosalicylaldehyde, 2,4-dinitrophenyl propionate
5. acetone + NADPH + H+ <=> propan-2-ol + NADP+ (EC 1.1.1.80)
   enzyme: propan-2-ol:NADP+ oxidoreductase [Homo sapiens], encoded by ADH1B (P00325)
   enzyme: isopropanol dehydrogenase [Clostridium beijerinckii], encoded by adh

Genes (29): ST2300, porA, porB, porC, porD, pfoA, porG, porE, PFR1, PS417_10515, ACAT1, mvaE, thlA1, phbA, bktB, Msed_0656, atoB, phaA, ACAT2, thl, Mpe_A3367, ERG10, AACT2, AACT1, ctfA, ctfB, adc, ADH1B, adh

This is the pathway isopropanol biosynthesis (engineered)

Identifier: PWY-6876
Pathway class: Generation of Precursor Metabolites and Energy
Expected taxonomic range: Bacteria
